Nfkbiz mouse PMID:16322095
Organism: Mus musculus
Type: Gene Ontology causal activity model
Gene products: Nfkb1, Nfkbia

Activities:
1. activity of Nfkb1 [PMID 16322095]
   part of: positive regulation of transcription initiation by RNA polymerase II [PMID 16322095]
2. activity of Nfkbia [PMID 16322095]
   part of: positive regulation of transcription initiation by RNA polymerase II [PMID 16322095]